# geranyl-diphosphate diphosphate-lyase [cyclizing, (-)-alpha-terpineol-forming]
KEGG reaction R06421

Equation
Geranyl diphosphate + H2O <=> (-)-alpha-Terpineol + Diphosphate

Compounds
- H2O (C00001, H2O)
- Diphosphate (C00013, H4P2O7)
- Geranyl diphosphate (C00341, C10H20O7P2)
- (-)-alpha-Terpineol (C11393, C10H18O)

Substrate-product pairs
- Geranyl diphosphate / (-)-alpha-Terpineol (RC02773)

Pathways
- Monoterpenoid biosynthesis (map00902)
- Metabolic pathways (map01100)
- Biosynthesis of secondary metabolites (map01110)

Enzymes
- 1,8-cineole synthase (EC 4.2.3.108)
- (-)-alpha-terpineol synthase (EC 4.2.3.111)

Orthologs
- 1,8-cineole synthase (TPS-Cin, K07385): Arabidopsis TPS-CIN
- (-)-alpha-terpineol synthase (K18108)

Comment
- subsequently R06422

Cross-references
- RHEA: 32554
